Possible Homo sapiens genes, matched automatically to the figure's text: MSH2, MSH6, MLH1, PMS2, EXO1, PCNA, MAX, PARP1, POLB, SSB, ERCC1, BRCA2, PALB2, RAD51, BRCA1

Caption: Different mechanisms for DNA damage response and main inhibitors. DNA damage is classified into different categories on the basis of the DNA damage type: single-strand breaks (SSBs), double-strand breaks (DSBs), base alterations, and crosslinks. DNA damage activates the DNA damage response pathway (DDR) that is composed of several downstream signaling pathways based on the DNA damage type. The MMR and BER pathways are activated by crosslinks, base alterations, and SSBs, the NER pathway is activated by by SSBs, and the NHEJ and HRR pathways are activated by DSBs. We also represented the main drugs and their inhibitor sites that are currently under investigation as new possible treatments in colorectal cancer (CRC). MMR, mismatch repair; BER, base excision repair; NER, nucleotide excision repair; NHEJ, nonhomologous end joining; HRR, homologous recombination repair; PARPi, PARP inhibitors.
Paper: Targeting the DNA Damage Response Pathway as a Novel Therapeutic Strategy in Colorectal Cancer. Fabio Catalano, et al. Cancers (Basel). 2022 Mar;14(6):1388. PMC8946235, F1
Pathway figure: Targeting the DNA Damage Response Pathway as a Novel Therapeutic Strategy in Colorectal Cancer
